Bivalirudin Action Pathway
Source: PathBank, through Pathway Commons. Organism: Homo sapiens.
Genes (11): F13A1, F13B, F3, F7, F8, F9, FGA, FGB, FGG, GGCX, VKORC1
Small molecules (2): phylloquinone; vitamin K epoxide
These relations were computed from reaction records, so a cited paper may support only one of the underlying steps.

Relations between its molecules:
Each of F13A1, F13B changes the state of FGA, FGB, FGG.
vitamin K epoxide is consumed under control of GGCX; VKORC1 [PMID 23928358, 29581108].
vitamin K epoxide is used to produce phylloquinone.
Each of GGCX, VKORC1 controls production of phylloquinone.
Found in complexes with one another: FGA, FGB, FGG [PMID 19296670].
Found in complexes with one another: F13A1, F13B [PMID 12524220, 14681455, 27363989].
Found in complexes with one another: F3, F7 [PMID 7662667, 12787023].
Found in complexes with one another: F8, F9.